iEC55989_1330: Transport Outer Membrane
Organism: Escherichia coli 55989
1 reaction and 5 genes.

reaction | equation | compartment | EC | gene rule | PMID
SALCHS4FEtonex: Salmochelin S4 Fe III transport via ton system extracellular | H+ [periplasm] + Salmochelin-S4-Fe-III [extracellular space] → H+ [cytosol] + Salmochelin-S4-Fe-III [periplasm] | several | - | (fepA [EC55989_0575] or cirA [EC55989_2407]) and (tonB [EC55989_1350] and exbD [EC55989_3422] and exbB [EC55989_3423]) | -

Genes: fepA, cirA, tonB, exbD, exbB